Organism: Homo sapiens

Regulation collected from pathway and interaction resources:
EGR1 (Early growth response protein 1) regulates transcription of [this gene product] [TransmiR; PMID 20811575]

Target: hsa-miR-642a-5p
Identifier: MIMAT0003312